# 4-Hydroxyifosfamide
KEGG compound C16553

## Properties
- Formula: C7H15Cl2N2O3P
- Exact mass: 276.0197
- Mol weight: 277.08

## Reactions
- Ifosfamide + NADPH + H+ + Oxygen <=> 4-Hydroxyifosfamide + NADP+ + H2O (R08285, EC 1.14.14.-)
- 4-Hydroxyifosfamide <=> Aldoifosfamide (R08288)
- 4-Hydroxyifosfamide <=> 4-Ketoifosfamide (R08291)

## Pathways
- Drug metabolism - cytochrome P450 (map00982)

## Classification
- Prodrugs [br08324.html]

## Cross-references
- PubChem: 51090882
- ChEBI: 80560
- J-GLOBAL: J2.235.734D
